α-chaconine, α-solanine biosynthetic gene cluster from Solanum tuberosum (MIBiG BGC0001320)

Organism: Solanum tuberosum (NCBI taxon 4113)
Biosynthetic class: terpene
Locus: MIBIG.BGC0001320.1
Annotation: completeness unknown, quality questionable, entry retired (Low quality entry).

Compounds
- α-chaconine: C45H73NO14, 851.5031 Da; SMILES C[C@H]1CC[C@@H]2[C@H]([C@H]3[C@@H](N2C1)C[C@@H]4[C@@]3(CC[C@H]5[C@H]4CC=C6[C@@]5(CC[C@@H](C6)O[C@H]7[C@@H]([C@H]([C@@H]([C@H](O7)CO)O[C@H]8[C@@H]([C@@H]([C@H]([C@@H](O8)C)O)O)O)O)O[C@H]9[C@@H]([C@@H]([C@H]([C@@H](O9)C)O)O)O)C)C)C; database ids pubchem:442971
- α-solanine: C45H73NO15, 867.4980 Da; SMILES C[C@H]1CC[C@@H]2[C@H]([C@H]3[C@@H](N2C1)C[C@@H]4[C@@]3(CC[C@H]5[C@H]4CC=C6[C@@]5(CC[C@@H](C6)O[C@H]7[C@@H]([C@H]([C@H]([C@H](O7)CO)O)O[C@H]8[C@@H]([C@H]([C@@H]([C@H](O8)CO)O)O)O)O[C@H]9[C@@H]([C@@H]([C@H]([C@@H](O9)C)O)O)O)C)C)C; database ids pubchem:9549171

Genes, in cluster order
- PGSC0003DMG400011751
- PGSC0003DMG400011750
- PGSC0003DMG400011749

References: PMID 23788733